Possible Homo sapiens genes, matched automatically to the figure's text: LDLR, PCSK9, IL1A, SRC, CD36

Caption: Graphical illustration of the PCSK9 pleiotropic effects on platelet activation-induced MI. (1) In hepatocytes, increased levels of PCSK9 lead to increased levels of LDL and oxLDL. (2) In platelets, supported by the binding of platelet with its agonists (ADP, collagen, and thrombin), an increased level of PCSK9 leads to an increased level of P-selectin and GPIIb/IIIa, which is important for platelet adhesion and activation; PCSK9 binds to CD36, which activates cPLA2 and thus activates the platelet coagulation signaling pathways via the p38MAPK pathway that promotes thrombus formation; PCSK9 and CD36 binding also activates Src-, MAPK-, and NOX2-mediated ROS generation that induces inflammation. In addition, increased levels of PCSK9 lead to increased levels of LOX-1 and CD36, which results in more uptake of oxLDL; thus, inducing the formation of foam cells. (3) In the endothelial cells, oxLDL binds to the LOX-1, which induces inflammation through the ROS and NFκB pathways and promotes plaque formation. Synergically, all of these processes activate the platelets that enhance and sustain the response for atherosclerosis development, from initiation, progression, to aggravation, which may lead to ischemic events, and finally MI occurrence. LDL: low-density lipoprotein; LDL-R: low-density lipoprotein receptor; oxLDL: oxidized LDL; LOX-1: lectin-like oxidized low-density lipoprotein receptor 1; CD36: cluster of differentiation 36; ADP: adenosine diphosphate; p38MAPK: p38 mitogen-activated protein kinase; cPLA2 = cytosolic phospholipase A2; AA: arachidonic acid; TXA2: thromboxane A2; NOX2: NADPH oxidase type 2; ROS: reactive oxygen species.
Paper: PCSK9 Promotes Cardiovascular Diseases: Recent Evidence about Its Association with Platelet Activation-Induced Myocardial Infarction. Meidi Utami Puteri, et al. Life (Basel). 2022 Feb;12(2):190. PMC8875594, F1
Pathway figure: PCSK9 Promotes Cardiovascular Diseases: Recent Evidence about Its Association with Platelet Activation-Induced Myocardial Infarction
